2',3'-cyclic nucleotide (Homo sapiens): relations recorded in HumanCyc
Pathway Commons derived these pairs by rule from the database's reactions. Any PMIDs belong to those reactions, and may not test the pair.

2',3'-cyclic nucleotide is used to produce nucleoside 2'-phosphate.